Peptidoglycan biosynthesis in Pseudomonas aeruginosa UCBPP-PA14
Subsystem of Pseudomonas aeruginosa UCBPP-PA14 (BioModels MODEL2106110001), a genome-scale metabolic model of Pseudomonas aeruginosa UCBPP-PA14. It holds 8 reactions and 6 genes.

- ATP + Undecaprenol <=> ADP + Undecaprenylphosphate in the cytosol. undecaprenol kinase (EC 2.7.1.66), encoded by bacA [PA14_39190].
- Undecaprenylphosphate + UDP-N-acetylmuramoyl-L-alanyl-D-glutamyl-6-carboxy-L-lysyl-D-alanyl- D-alanine <=> UMP + Undecaprenyl-diphospho-N-acetylmuramoyl-L-alanyl-D-glutamyl-meso-2-6-diaminopimeloyl-D-alanyl-D-alanine in the cytosol. Phospho-N-acetylmuramoyl-pentapeptide-transferase (meso-2,6-diaminopimelate) (EC 2.7.8.13), encoded by mraY [PA14_57380].
- UDP-N-acetylglucosamine + Undecaprenyl-diphospho-N-acetylmuramoyl-L-alanyl-D-glutamyl-meso-2-6-diaminopimeloyl-D-alanyl-D-alanine <=> UDP + Undecaprenyl-diphospho-N-acetylmuramoyl--N-acetylglucosamine-L-ala-D-glu-meso-2-6-diaminopimeloyl-D-ala-D-ala in the cytosol. UDP-N-acetylglucosamine-N-acetylmuramyl-(pentapeptide)pyrophosphoryl-undecaprenol N-acetylglucosamine transferase (EC 2.4.1.227), encoded by murG [PA14_57340].
- Undecaprenyl-diphospho-N-acetylmuramoyl--N-acetylglucosamine-L-ala-D-glu-meso-2-6-diaminopimeloyl-D-ala-D-ala + Peptidoglycan polymer (n-1 subunits) <=> Bactoprenyl diphosphate + Peptidoglycan polymer (n subunits) in the cytosol. Peptidoglycan subunit synthesis, encoded by pbpA [PA14_12060]. *JAB 02/19/14 - all penicillin-binding proteins, but pbpA (PA4003) is essential in IV and other species, so removing other potential binding proteins from this particular reaction to improve gene essentiality predictions : (PA0378) or (PA0869) or (PA2272) or (PA3047) or (PA3999) or (PA4418) or (PA4700) or (PA5045)
- H2O + Bactoprenyl diphosphate => Phosphate + H+ + Undecaprenylphosphate in the cytosol. Undecaprenyl-diphosphatase (EC 3.6.1.27), encoded by bacA [PA14_39190]. *JAB 02/18/14 - involved in peptidoglycan synthesis, essentiality is likely due to biomass formulation (and function is important even though gene is not indicated essential?)
- Undecaprenyl-diphospho-N-acetylmuramoyl--N-acetylglucosamine-L-ala-D-glu-meso-2-6-diaminopimeloyl-D-ala-D-ala => Bactoprenyl diphosphate + PeptidoglycansubunitofEscherichiacoli in the cytosol. PPTGS, no gene assigned.
- ATP + D-Glutamate + UDP-N-acetylmuramoyl-L-alanine => ADP + Phosphate + H+ + UDP-N-acetylmuramoyl-L-alanyl-D-glutamate in the cytosol. UDP-N-acetylmuramoyl-L-alanyl-D-glutamate synthetase (EC 6.3.2.9), encoded by murD [PA14_57370]. *JAB 02/18/14 - involved in peptidoglycan synthesis, essentiality is likely due to biomass formulation (and function is important even though gene is not indicated essential?)
- ATP + meso-2,6-Diaminopimelate + UDP-N-acetylmuramoyl-L-alanyl-D-glutamate => ADP + Phosphate + H+ + UDP-N-acetylmuramoyl-L-alanyl-D-gamma-glutamyl-meso-2-6-diaminopimelate in the cytosol. UDP-N-acetylmuramoyl-L-alanyl-D-glutamyl-meso-2,6-diaminopimelate synthetase (EC 6.3.2.13), encoded by murE [PA14_57410].